Regulon: GosR regulon
Species: Bifidobacterium dentium Bd1
Database: RegPrecise 3
Biological process: Galactooligosaccharide utilization; Galactan utilization
Effector: Galactobiose
Regulator family: LacI
Regulator locus tag: BDP_1907
Regulog: GosR - Bifidobacteriaceae
Regulator type: Transcription factor
Size: 5 genes in 3 operons
Method: comparative genomics reconstruction; positions are relative to the first gene's start codon

Regulated operons:
- bgaB. Site: TTGCTACACCGTTGTATCAT at -72 (score 6.2). Genes: bgaB (BDP_1908): Beta-galactosidase (EC 3.2.1.23), GH42 family.
- galA. Site: TTGGTACAACGGTGTCTCTA at -29 (score 5.8). Genes: galA (BDP_2054): Arabinogalactan endo-beta-1,4-galactanase (EC 3.2.1.89).
- gosB-gosC-gosD. Sites: TTGATACAGCTGTGTATCAT at -216 (score 5.9); ATGATACACAGTTGTATCAG at -188 (score 5.8); TTGGTACAGCGGTATATCAA at -98 (score 6). Genes: gosB (BDP_1911): Putative galactooligosaccharide ABC transporter, substrate-binding component; gosC (BDP_1910): Putative galactooligosaccharide ABC transporter, permease component 1; gosD (BDP_1909): Putative galactooligosaccharide ABC transporter, permease component 2.
